SNORD116-28 (Homo sapiens): relations recorded in Comparative Toxicogenomics Database

SNORD116-28 is affected by dioxygen [PMID 24236059]; sodium arsenite [PMID 22714537].